Organism: Vibrio atlanticus (strain LGP32) (Vibrio splendidus (strain Mel32))

Sub-pathway: 5-amino-1-(5-phospho-D-ribosyl)imidazole from N(2)-formyl-N(1)-(5-phospho-D-ribosyl)glycinamide
Step 2 of 2: Phosphoribosylformylglycinamidine cyclo-ligase, gene purM (VS_2318), UniProt B7VIN4, EC 6.3.3.1
  2-formamido-N(1)-(5-O-phospho-beta-D-ribosyl)acetamidine + ATP = 5-amino-1-(5-phospho-beta-D-ribosyl)imidazole + ADP + phosphate + H(+) [RHEA:23032]
  Location: Cytoplasm
  Evidence for the pathway: by sequence model

Sub-pathway: 5-amino-1-(5-phospho-D-ribosyl)imidazole-4-carboxamide from 5-amino-1-(5-phospho-D-ribosyl)imidazole-4-carboxylate
Step 1 of 2: Phosphoribosylaminoimidazole-succinocarboxamide synthase, gene purC (VS_1205), UniProt B7VMT0, EC 6.3.2.6
  5-amino-1-(5-phospho-D-ribosyl)imidazole-4-carboxylate + L-aspartate + ATP = (2S)-2-[5-amino-1-(5-phospho-beta-D-ribosyl)imidazole-4-carboxamido]succinate + ADP + phosphate + 2 H(+) [RHEA:22628]
  Evidence for the pathway: by sequence model

Sub-pathway: 5-formamido-1-(5-phospho-D-ribosyl)imidazole-4-carboxamide from 5-amino-1-(5-phospho-D-ribosyl)imidazole-4-carboxamide (10-formyl THF route)
Step 1 of 1: Bifunctional purine biosynthesis protein PurH, gene purH (VS_2951), UniProt B7VM57, EC 2.1.2.3, 3.5.4.10
  (6R)-10-formyltetrahydrofolate + 5-amino-1-(5-phospho-beta-D-ribosyl)imidazole-4-carboxamide = 5-formamido-1-(5-phospho-D-ribosyl)imidazole-4-carboxamide + (6S)-5,6,7,8-tetrahydrofolate [RHEA:22192]
  IMP + H2O = 5-formamido-1-(5-phospho-D-ribosyl)imidazole-4-carboxamide [RHEA:18445]
  Evidence for the pathway: by sequence model

Sub-pathway: IMP from 5-formamido-1-(5-phospho-D-ribosyl)imidazole-4-carboxamide
Step 1 of 1: Bifunctional purine biosynthesis protein PurH, gene purH (VS_2951), UniProt B7VM57, EC 2.1.2.3, 3.5.4.10
  (6R)-10-formyltetrahydrofolate + 5-amino-1-(5-phospho-beta-D-ribosyl)imidazole-4-carboxamide = 5-formamido-1-(5-phospho-D-ribosyl)imidazole-4-carboxamide + (6S)-5,6,7,8-tetrahydrofolate [RHEA:22192]
  IMP + H2O = 5-formamido-1-(5-phospho-D-ribosyl)imidazole-4-carboxamide [RHEA:18445]
  Evidence for the pathway: by sequence model

Pathway: IMP biosynthesis via de novo pathway (purine metabolism) in Vibrio atlanticus (strain LGP32) (Vibrio splendidus (strain Mel32)).
